CASP8 (Homo sapiens): relations recorded in PhosphoSitePlus

CASP8 has its phosphorylation controlled by CDK1 [PMID 20937773, 21712546, 24342355, 24484936, 26036637, 29233910]; LYN [PMID 16619028, 18086677, 18089778, 18216014, 18974049, 19851329 and 4 more]; MAPK1 [PMID 20937773, 21712546, 24342355, 24484936, 26036637, 29233910]; MAPK14 [PMID 14970175]; MAPK3 [PMID 20937773, 21712546, 24342355, 24484936, 26036637, 29233910]; PLK1 [PMID 24484936]; PLK3 [PMID 27325299, 27462786, 28405521, 31475104]; RPS6KA3 [PMID 21183680]; SRC [PMID 16619028, 18086677, 18089778, 18216014, 18974049, 19851329 and 5 more].
CASP8 has its state changed by MAPK1 [PMID 8681376, 9311998, 10783243, 10894160, 10894161, 11278665 and 11 more]; MAPK3 [PMID 8681376, 9311998, 10783243, 10894160, 10894161, 11278665 and 11 more].